Ligand: AT2G23440
Organism: Arabidopsis thaliana

Receptors in cell-cell communication lists:
XIP1: listed by PlantPhoneDB; from literature